RIPK1: innate immunity interactions
Curated in InnateDB. Organism: Homo sapiens.

- BIRC2 interacts with RIPK1 (physical association). coimmunoprecipitation, epithelial cell, breast adenocarcinoma cell line, PMID 18570872; affinity chromatography technology, PMID 18570872; affinity chromatography technology, PMID 21931591; affinity chromatography technology, PMID 23972990
- BIRC3 interacts with RIPK1 (physical association). coimmunoprecipitation, epithelial cell, breast adenocarcinoma cell line, PMID 18570872; affinity chromatography technology, PMID 18570872; affinity chromatography technology, PMID 21931591; affinity chromatography technology, PMID 23972990
- CARD6 physically interacts with RIPK1 (physical interaction). anti tag coimmunoprecipitation, kidney cell line, PMID 16418290
- Complex of 3 interactors (physical association). anti bait coimmunoprecipitation, fibroblast, embryonic kidney cell line, PMID 24323043
- Complex of 3 interactors (physical association). anti tag coimmunoprecipitation, kidney cell line, PMID 10356400
- Complex of 3 interactors (ubiquitination reaction; BIRC2 as enzyme, RIPK1 as enzyme target, UBE2D1 as enzyme). enzymatic study, kidney cell line, PMID 15147886
- Complex of 3 interactors (ubiquitination reaction; BIRC3 as enzyme, RIPK1 as enzyme target, UBE2D1 as enzyme). enzymatic study, kidney cell line, PMID 15147886
- Complex of 5 interactors (physical association). anti bait coimmunoprecipitation, epithelial cell, lung cancer cell line, PMID 22421964
- Complex of 5 interactors (physical association). anti tag coimmunoprecipitation, epithelial cell, connective tissue, PMID 12887920
- Complex of 5 interactors (physical association). coimmunoprecipitation, monocyte, histiocytic lymphoma cell, PMID 15357952
- Complex of 5 interactors (ubiquitination reaction; BIRC3 as enzyme, RIPK1 as enzyme target, UBA1 as enzyme, UBE2N as enzyme, TMEM189-UBE2V1 as enzyme). enzymatic study, embryonic kidney cell line, PMID 18570872
- Complex of 5 interactors (ubiquitination reaction; PELI1 as enzyme, RIPK1 as enzyme target, UBA1 as enzyme, UBE2N as enzyme, TMEM189-UBE2V1 as enzyme). enzymatic study, PMID 19734906
- Complex of 6 interactors (physical association). affinity chromatography technology, epithelial cell, embryonic kidney cell line, PMID 18949366
- Complex of 6 interactors (physical association). anti tag coimmunoprecipitation, epithelial cell, connective tissue, PMID 12887920
- Complex of 8 interactors (physical association). anti bait coimmunoprecipitation, epithelial cell, lung cancer cell line, PMID 22421964
- Complex of 9 interactors (physical association). anti tag coimmunoprecipitation, epithelial cell, embryonic kidney cell line, PMID 21903422
- Deubiquitination reaction involving RIPK1 and TNFAIP3 (deubiquitination; TNFAIP3 as enzyme, RIPK1 as enzyme target). enzymatic study, embryonic kidney cell line, PMID 15258597
- IKBKB interacts with RIPK1 (physical association). coimmunoprecipitation, epithelial cell, cervical cancer cell line, PMID 18362886
- IKBKG physically interacts with RIPK1 (physical interaction). anti tag coimmunoprecipitation, kidney cell line, PMID 14653779; pull down, epithelial cell, cervical cancer cell line, PMID 17702576; coimmunoprecipitation, kidney cell line, PMID 17702576; anti tag coimmunoprecipitation, kidney cell line, PMID 9927690; coimmunoprecipitation, T cell, T-lymphocyte cell line, PMID 16603398
- IKBKG physically interacts with RIPK1 (physical interaction). coimmunoprecipitation, epithelial cell, cervical cancer cell line, PMID 16547522; gst pull down, PMID 16547522; pull down, PMID 17702576; enzymatic study, PMID 16547522
- IRF7 physically interacts with RIPK1 (physical interaction). coimmunoprecipitation, B cell, Burkitt lymphoma cell line, PMID 17296724
- ITCH interacts with RIPK1 (physical association). coimmunoprecipitation, kidney cell line, PMID 18246070; affinity chromatography technology, PMID 19131965
- MAP3K14 interacts with RIPK1 (physical association). coimmunoprecipitation, epithelial cell, colorectal cancer cell line, PMID 15047705; affinity chromatography technology, PMID 11116146
- MAP3K7 interacts with RIPK1 (physical association). coimmunoprecipitation, epithelial cell, breast adenocarcinoma cell line, PMID 18570872; affinity chromatography technology, PMID 16543241; affinity chromatography technology, PMID 18570872; affinity chromatography technology, PMID 21606198; affinity chromatography technology, PMID 24434549
- MAVS interacts with RIPK1 (physical association). anti bait coimmunoprecipitation, epithelial cell, cervical cancer cell line, PMID 21419663
- MAVS physically interacts with RIPK1 (physical interaction). anti tag coimmunoprecipitation, kidney cell line, PMID 18207245
- OPTN physically interacts with RIPK1 (physical interaction). pull down, epithelial cell, cervical cancer cell line, PMID 17702576; coimmunoprecipitation, epithelial cell, cervical cancer cell line, PMID 17702576
- PELI1 interacts with RIPK1 (physical association). anti tag coimmunoprecipitation, kidney cell line, PMID 19734906; anti bait coimmunoprecipitation, kidney cell line, PMID 19734906; affinity chromatography technology, PMID 19734906
- RBCK1 physically interacts with RIPK1 (physical interaction). coimmunoprecipitation, kidney cell line, PMID 17449468
- RIPK1 interacts with ANXA1 (physical association). coimmunoprecipitation, epithelial cell, breast adenocarcinoma cell line, PMID 21383699; affinity chromatography technology, PMID 21383699
- RIPK1 interacts with CASP8 (physical association). coimmunoprecipitation, epithelial cell, breast adenocarcinoma cell line, PMID 18570872; anti bait coimmunoprecipitation, epithelial cell, cervical cancer cell line, PMID 21419663; affinity chromatography technology, PMID 19060883; affinity chromatography technology, PMID 11002417; affinity chromatography technology, PMID 21282461; affinity chromatography technology, PMID 18570872; affinity chromatography technology, PMID 21737329; affinity chromatography technology, PMID 22179575; affinity chromatography technology, PMID 20825417; affinity chromatography technology, PMID 19773432; pull down, PMID 12884866; anti bait coimmunoprecipitation, epithelial cell, lung cancer cell line, PMID 22421964; affinity chromatography technology, PMID 19373245; affinity chromatography technology, PMID 22585859; affinity chromatography technology, PMID 21458669; affinity chromatography technology, PMID 17047155; affinity chromatography technology, PMID 22274400; affinity chromatography technology, PMID 22864571; affinity chromatography technology, PMID 23972990; affinity chromatography technology, PMID 24577083; anti bait coimmunoprecipitation, PMID 19060883; anti bait coimmunoprecipitation, PMID 23955153
- RIPK1 interacts with Ddx58 (physical association). anti bait coimmunoprecipitation, fibroblast, embryo, PMID 21419663
- RIPK1 interacts with FADD (physical association). anti tag coimmunoprecipitation, epithelial cell, embryonic kidney cell line, PMID 21183682; affinity chromatography technology, PMID 21620750; affinity chromatography technology, PMID 21183682; affinity chromatography technology, PMID 21052097; affinity chromatography technology, PMID 19373245; affinity chromatography technology, PMID 22848449; affinity chromatography technology, PMID 21458669; affinity chromatography technology, PMID 22864571; affinity chromatography technology, PMID 23972990; affinity chromatography technology, PMID 24577083
- RIPK1 interacts with MAP3K3 (physical association). anti tag coimmunoprecipitation, kidney cell line, PMID 15572679; coimmunoprecipitation, kidney cell line, PMID 14585994; coimmunoprecipitation, epithelial cell, colorectal cancer cell line, PMID 15047705; affinity chromatography technology, PMID 11429546
- RIPK1 interacts with SQSTM1 (physical association). anti bait coimmunoprecipitation, embryonic kidney cell line, PMID 19850933; affinity chromatography technology, PMID 10356400
- RIPK1 interacts with TANK (physical association). anti bait coimmunoprecipitation, epithelial cell, cervical cancer cell line, PMID 21419663
- RIPK1 interacts with TICAM1 (physical association). anti tag coimmunoprecipitation, kidney cell line, PMID 18450748; anti bait coimmunoprecipitation, kidney cell line, PMID 19734906; anti tag coimmunoprecipitation, epithelial cell, embryonic kidney cell line, PMID 20200155; affinity chromatography technology, PMID 15064760; affinity chromatography technology, PMID 19734906
- RIPK1 interacts with TNF (physical association). anti tag coimmunoprecipitation, epithelial cell, connective tissue, PMID 12887920; affinity chromatography technology, PMID 12753742; affinity chromatography technology, PMID 20005846; affinity chromatography technology, PMID 21331077; affinity chromatography technology, PMID 16603398; affinity chromatography technology, PMID 23032187; affinity chromatography technology, PMID 22675546; affinity chromatography technology, PMID 24726327; affinity chromatography technology, PMID 24980434; pull down, PMID 23955153
- RIPK1 interacts with TNFAIP3 (physical association). coimmunoprecipitation, kidney cell line, PMID 18246070; affinity chromatography technology, PMID 15258597; affinity chromatography technology, PMID 19131965; affinity chromatography technology, PMID 18246070; anti bait coimmunoprecipitation, mononuclear cell, peripheral blood, PMID 26642243
- RIPK1 interacts with TNFRSF1A (physical association). two hybrid, PMID 7538908; affinity chromatography technology, PMID 16968706; affinity chromatography technology, PMID 8612133; affinity chromatography technology, PMID 8985253; affinity chromatography technology, PMID 18939944; affinity chromatography technology, PMID 18724939; affinity chromatography technology, PMID 18621737; affinity chromatography technology, PMID 21737329; affinity chromatography technology, PMID 21113135; affinity chromatography technology, PMID 20448643; affinity chromatography technology, PMID 22179575; affinity chromatography technology, PMID 19773432; affinity chromatography technology, PMID 20825417; affinity chromatography technology, PMID 19815541; affinity chromatography technology, PMID 11002422; affinity chromatography technology, PMID 22848449; affinity chromatography technology, PMID 22733818; affinity chromatography technology, PMID 16115877; affinity chromatography technology, PMID 21331078; affinity chromatography technology, PMID 18022363; affinity chromatography technology, PMID 16611992; affinity chromatography technology, PMID 18949366; coimmunoprecipitation, monocyte, histiocytic lymphoma cell, PMID 23815148; affinity chromatography technology, PMID 24130170; anti bait coimmunoprecipitation, mononuclear cell, peripheral blood, PMID 26642243
- RIPK1 interacts with ZBP1 (physical association). anti tag coimmunoprecipitation, kidney cell line, PMID 18941233; anti tag coimmunoprecipitation, kidney cell line, PMID 19590578
- RIPK1 physically interacts with CASP10 (physical interaction). anti tag coimmunoprecipitation, kidney cell line, PMID 11002417
- RIPK1 physically interacts with CASP8 (physical interaction). anti tag coimmunoprecipitation, kidney cell line, PMID 11002417; coimmunoprecipitation, mononuclear cell, peripheral blood, PMID 17047155; pull down, PMID 21737329
- RIPK1 physically interacts with CCDC50 (physical interaction). coimmunoprecipitation, T cell, T-lymphocyte cell line, PMID 18029035; anti tag coimmunoprecipitation, embryonic kidney cell line, PMID 18029035
- RIPK1 physically interacts with CFLAR (physical interaction). anti tag coimmunoprecipitation, kidney cell line, PMID 11002417; coimmunoprecipitation, monocyte, histiocytic lymphoma cell, PMID 17047155
- RIPK1 physically interacts with Card6 (physical interaction). anti tag coimmunoprecipitation, kidney cell line, PMID 16418290
- RIPK1 physically interacts with DAB2IP (physical interaction). coimmunoprecipitation, endothelial cell, EAhy 926 cell, PMID 15310755
- RIPK1 physically interacts with FADD (physical interaction). coimmunoprecipitation, epithelial cell, connective tissue, PMID 16227629; two hybrid, PMID 16585540; two hybrid, PMID 11464215; pull down, PMID 21737329; two hybrid, PMID 11854271
- RIPK1 physically interacts with SQSTM1 (physical interaction). affinity chromatography technology, PMID 10356400; anti tag coimmunoprecipitation, kidney cell line, PMID 10356400; coimmunoprecipitation, kidney cell line, PMID 10356400; pull down, PMID 10356400
- RIPK1 physically interacts with TAB2 (physical interaction). anti tag coimmunoprecipitation, kidney cell line, PMID 15327770; coimmunoprecipitation, T cell, T-lymphocyte cell line, PMID 16603398
- RIPK1 physically interacts with TNFAIP3 (physical interaction). anti tag coimmunoprecipitation, embryonic kidney cell line, PMID 15258597; anti tag coimmunoprecipitation, kidney cell line, PMID 17703191; enzymatic study, PMID 15258597; enzymatic study, PMID 22585859; unspecified method, PMID 15258597
- RIPK1 physically interacts with TRAF2 (physical interaction). anti tag coimmunoprecipitation, kidney cell line, PMID 11479302; coimmunoprecipitation, T cell, T-lymphocyte cell line, PMID 10795740; anti tag coimmunoprecipitation, kidney cell line, PMID 16603398; two hybrid, PMID 9020361; enzymatic study, PMID 20577214; pull down, PMID 23007157; unspecified method, PMID 15258597; coimmunoprecipitation, PMID 8702708
- RIPK1 physically interacts with TRPC4AP (physical interaction). anti tag coimmunoprecipitation, kidney cell line, PMID 14585990; gst pull down, fibroblast, kidney cell line, PMID 14585990
- TAX1BP1 interacts with RIPK1 (physical association). anti tag coimmunoprecipitation, kidney cell line, PMID 17703191; anti tag coimmunoprecipitation, kidney cell line, PMID 18239685; anti tag coimmunoprecipitation, kidney cell line, PMID 18246070; affinity chromatography technology, PMID 19131965; affinity chromatography technology, PMID 18246070
- TICAM1 physically interacts with RIPK1 (physical interaction). anti tag coimmunoprecipitation, kidney cell line, PMID 16281057; coimmunoprecipitation, kidney cell line, PMID 15814722; fluorescent resonance energy transfer, kidney cell line, PMID 17982077
- TNFRSF1A physically interacts with RIPK1 (physical interaction). coimmunoprecipitation, kidney cell line, PMID 10356400; coimmunoprecipitation, neutrophil, blood, PMID 15115707; gst pull down, T cell, T-lymphocyte cell line, PMID 12721308; coimmunoprecipitation, T cell, T-lymphocyte cell line, PMID 10795740
- TRADD physically interacts with RIPK1 (physical interaction). anti tag coimmunoprecipitation, kidney cell line, PMID 16603398; two hybrid, PMID 8612133
- Ubiquitination reaction involving RIPK1 and TNFAIP3 (ubiquitination; TNFAIP3 as enzyme, RIPK1 as enzyme target). enzymatic study, embryonic kidney cell line, PMID 15258597